Caption: IκB functions. (A) Typical IκB proteins function by promoting cytosolic sequestration of NF-κB dimers. Upon stimulation of the canonical signaling pathway, such IκB proteins are phosphorylated by IKK and targeted for proteasomal degradation. Activation of NF-κB results in resynthesis of IκB proteins. (B) The precursor IκB proteins p100 and p105 have multiple functions. Their constitutive processing results in the generation of p50 and p52 subunits. Unprocessed precursor proteins may, alternatively, form complexes with other NF-κB proteins. Proteasomal degradation or processing, in the case of p100:RelB complexes, is induced by activation of the noncanonical pathway. Proteasomal degradation of p105-containing complexes is mediated by the canonical pathway and can result in the activation of both NF-κB and ERK via release of p105-bound Tpl2. (C) Atypical IκB proteins are induced by various stimuli, including NF-κB activation, and exert both positive and negative effects on NF-κB-mediated transcription. Atypical IκB proteins function by binding to nuclear DNA-associated NF-κB dimers. In the case of IκBβ, newly synthesized hypophosphorylated IκBβ protein acts to augment transcription of p65:c-Rel dimers. BCL-3 may promote or inhibit transcription, depending on various PTMs. IκBζ promotes transcription, whereas IκBNS inhibits transcription, by binding p50 dimers.
Paper: NF-κB, the first quarter-century: remarkable progress and outstanding questions. Matthew S. Hayden, et al. Genes Dev. 2012 Feb 1;26(3):203-234. PMC3278889, F7
Pathway figure: IKB functions
